SFL1 regulon (part 3 of 3)
Saccharomyces cerevisiae S288c, YEASTRACT+

Systematic name: YOR140W
Product: Sfl1p
Targets: 4688 genes: 273 with DNA binding evidence, 4643 with expression evidence, 228 with both
Sign: positive means that the factor raises the gene's expression

SEC17, PRE7, STU1, RIB1, YBL029C-A, YBL028C, LSM2, RRN10, HAP3, FUS3, LDB7, ECM15, RER2, GPI18, RCR1, GRX7, MNN2, CHS3, ETR1, CDS1, RKM3, PDX3, FIG1, GIP1, ZTA1,
FMP23, REG2, RFS1, YBR053C, YRO2, MUM2, TSC3, YBR062C, TIP1, ALG14, HSP26, SLM4, RPG1, UBC4, TEC1, YBR085C-A, SIP4, IML2, PRY1, DLS1, IKS1, LOG1, UBX6, RTT101, YJL043W,
MHP1, LOH1, IRC18, SNX4, TAD2, KAR2, HCA4, BET4, MAD2, ECM19, YBR221W-A, COQ21, TYC1, YCL012C, YDR003W-A, YDR034C-D, MHF2, PCC1, SNR19, YDR034C-C, YDR098C-A, SNR17B, YDR170W-A, YDR210W-A, YDR246W-A,
IMP21, YER053C-A, YER078W-A, YGL007C-A, SNR190, YAR010C, YGL041C-B, RUF5-2, LSO2, YGR240C-A, SNR11, YHR007C-A, CMI7, DPI8, MCO6, LSO1, LLP1, YLR157C-B, YKL068W-A, DPA10, YLR342W-A, YLR361C-A, YSF3, CMC4, SNR10,
SNR18, AMK1, DGR1, YOL097W-A, MIP6, MCO10, YOR192C-A, YOR343W-B, YOR343W-A, COA2, LSR1, SPO24, YAR035C-A, YBL005W-A, MNC1, YBR072C-A, YJL077W-B, SNR30, SNR31, SNR33, SNR4, SNR40, SNR42, SNR43, SNR57,
SNR62, SNR68, SNR76, SNR78, SNR8, SNR9, SUS1, YDR210C-D, YDR210W-B, YDR261W-A, YDR261W-B, YGR161W-A, YGR161W-B, YGR174W-A, YHR213W-B, YMR050C, YMR051C, YOR192C-B, YOR192C-C, YNCO0029C, YNCK0005C, YNCM0019W, YNCN0006W, YNCE0013W, YNCL0033C,
YNCN0007W, YNCD0008W, YNCE0026W, RPR1, SCR1, MIN6, ADF1, ICR1, PWR1, RUF20, COX26, WIP1, FMP49, MIN7, CMI8, YER145C-A, DPC13, YIL105W-A, DPC7, YLR146W-A, YPR145C-A, RUF5-1, YHR054C-B, YKL104W-A, YHR052C-B,
YMR008C-A, YJR107C-A

RNA-seq - wt vs TF overexpression (indirect evidence; Cromie 2017, PMID 28673928). Strain F45. Condition: 4 days growth YPD, 30.C. Genes negatively regulated (44):
YBR099C, GEX1, HMLALPHA2, DFP3, HMRA2, BSC1, YDR340W, YDR455C, SPS2, YDR543C, YDR544C, YEL008W, YFL032W, YFR054C, YGL118C, YGL102C, YGL072C, YGL024W, BRP1, PAU12, YHK8, YIL102C, YIL100W, PRM2, ATG45,
YJR157W, YKL177W, YKL102C, YLL037W, YLR280C, JIP3, YLR349W, NGK1, YMR173W-A, YMR304C-A, PRM1, YOL013W-A, MEK1, YPL261C, YPR077C, YBL107W-A, YCR108C, YNL067W-B, YOR394C-A

RNA-seq - wt vs TF overexpression (indirect evidence; Cromie 2017, PMID 28673928). Strain F45. Condition: 4 days growth YPD, 30.C. Genes positively regulated (34):
PAU3, YDR008C, CPP3, YDR193W, TLD1, YER119C-A, YFL068W, YGL165C, BIL2, FMP48, YGR115C, YHR145C, YJL152W, DMO1, DAN4, YLR108C, YLR415C, YML034C-A, YMR013W-A, SNO4, YNL105W, BIO5, YOL085C, YOR203W, YOR225W,
YOR277C, YPL142C, YAL045C, IMD1, YAR075W, YBL108W, YBR064W, YEL076C-A, YLR154W-B

RNA-seq analysis - WT vs TF Deletion (indirect evidence; PMID 39637084). Strain F13. Condition: Grown on YPD (2% glucose) agar plates at 30° C for 5 days, 3–5 colonies were pooled per sample. The structured outside region of the colonies was used for the wild-type. Transcription factor gene deletion. Genes negatively regulated (805):
SEO1, MMS4, IML3, YSA1, ATG14, OPY1, YBR137W, YBR138C, RTC2, ICS2, AMN1, UBS1, SSE2, YBR184W, AIM4, PGI1, YBR197C, KTR4, DER1, LDH1, KTR3, AME1, RIB5, DPB3, VBA2,
SUL1, PAU24, COS2, PEX34, KAR4, PBN1, POF1, ATG22, GRX1, FUS1, YCL001W-A, YCL001W-B, CIT2, RVS161, ADP1, PGK1, POL4, PET18, RBK1, MATALPHA2, ERS1, AHC2, GIT1, YCR102C, LRG1,
ADY3, AIM6, YDL218W, MGT1, NUS1, UFD2, RPL41A, CRD1, ARF2, RDI1, PPH21, RPL41B, SRF1, STF1, VCX1, CYK3, DUN1, GET3, SNU23, NUR1, YDL085C-A, SUB2, YET3, RAD59, NPC2,
PRM7, BSC1, MRX9, ERP3, YDL009C, PTC1, RAD57, MAF1, DAD1, ATG31, RPC11, TPI1, UBC5, YDR061W, AIM7, PAA1, RAD55, TFB5, AFR1, SSS1, TVP15, MRX14, RUB1, CSN9, SAS4,
CAB5, SPC19, RAV2, CRF1, HTB1, HTA1, FMN1, MET32, HSP78, PMP3, DPP1, MGP12, NSE3, CPR5, IPK1, YFT2, PEP7, IRC3, MRX8, CNL1, GGA1, YPR1, VPS74, FRQ1, PHO92,
ATP17, LSM6, RGA2, ARO10, MUS81, CIN10, IAT4, STE14, RPN9, GPI17, PPM1, YHP1, PFA5, PKH1, LPP1, SMT3, EMI1, GRX2, FPR2, APA2, FDC1, IRC4, RMD6, DLD3, PCM1,
PAU2, VMA3, YEL023C, PMP2, YAT2, PHM8, KRE29, HVG1, YER039C-A, MXR1, ERG28, SPO73, ISD11, ICL1, RRT13, RGI1, TDA2, YOS1, YER076C, IES5, SHC1, YER138W-A, MAG1, ADK2, TMT1,
COS4, AGP3, EMP47, ACT1, YPT1, AGX1, STE2, HSP12, SEC4, YPI1, FAR7, MET10, ERJ5, KGD4, ZRT1, ZIP2, PDE1, BOL2, YGL204C, EMP24, YIP4, YGL159W, ROG1, MET13, MON1,
SNF4, VPS73, PKP2, ERV14, TYW3, ALG13, RIM8, RNA15, OCH1, PNC1, AGA2, MPO1, ERG26, STF2, THG1, MSP1, TIM21, KSS1, MTE1, YGR067C, PDC6, DBF2, VMA21, YGR117C, YGR122W,
FHN1, PRE9, THI4, GPC1, GTO1, TRS65, PEX35, TDH3, MVB12, TRX2, GPI1, PET54, HSV2, BNS1, KEL2, CPD1, MGA1, ENO1, FOL2, CAB4, BGL2, ERV29, IMA1, VMR1, WSC4,
AIM17, LAG1, OSH7, NEM1, VPS29, YSC83, ARG4, YHR022C, VMA16, SLT2, VMA10, DOG2, DOG1, VMA22, PPE1, PTC7, HXT1, TRR2, ERP5, YHR112C, IGO2, ARO9, YHR140W, CHS7, ATG7,
ENO2, CTR2, CRG1, YHR210C, SOA1, SUC2, REV7, TPM2, AYR1, PRM5, SDP1, YIL102C, SEC28, SER33, SPO22, PKP1, EMA17, EMC5, MNT3, NAS2, BET1, IST3, MET28, FLO11, DAL4,
DCG1, MBB1, ELO1, ATG27, RFA3, TOH1, ASG7, TPK1, FMP33, INO1, SFH5, YJL132W, IME2, CHS6, PET130, TPH3, CTK2, SYS1, SAG1, TDH2, MET3, CAL4, PEX39, HUL4, OSM1,
APS2, MNN14, EAF6, TMH11, STE18, SFC1, AIM25, VPS25, MET5, HOM6, YJR142W, COS5, FRE2, CBT1, YKT6, CNB1, STE3, PIR3, YKL162C, KDX1, GPM1, CMC1, RCI50, RMA1, VPH2,
APN1, YKL107W, YKL106C-A, GFA1, CWP1, YJU2, SRX1, YET1, MDM35, ANR2, DCW1, NFU1, UGP1, YKL033W-A, ARC19, CAP1, SFT1, MET14, TOF2, YPT52, HEL1, NTR2, GMH1, HFL1, KTR2,
BET3, MET1, YKR070W, AIM29, DAD2, OMA1, TVP38, PXL1, SRL3, UBP11, SKG1, FLO10, MHT1, MMP1, JLP1, YLL053C, AQY2, COF1, LDB18, UBI4, PAU17, SSA2, THI73, SSK1, TEN1,
YLR030W, YLR031W, SMF3, NFG1, STU2, MLO50, EMA19, OSW2, SPC3, RAX2, ARP6, SUL2, NYV1, ERG27, YPS1, TIS11, SHH4, APS1, IDP2, NCW2, ATG38, CCC1, YLR225C, ECM22, CSC1,
ARV1, SSP120, SYM1, LCB5, TMA7, SEC22, RSO55, COQ11, EXG1, HRI1, MET17, UBC12, CDA1, NMA1, GAS2, NIT3, LUG1, BUD8, VPS38, NMD4, MDM30, FBP1, BLS1, PUN1, VPS36,
CDC73, RPN13, ATG17, ATG23, CNA1, GMC2, VMA6, SST2, RIF2, YLR456W, COS3, YML131W, CUE4, DAK1, ITT1, SMA2, HUG1, SML1, SPC2, VPS71, ERV25, YPT7, CDC5, ADI1, SEC59,
PEX9, MSS1, CSI1, YET2, ARA2, STB2, KAR5, TVP18, IRC21, SDD2, YMR082C, YMR090W, AIP1, CTF13, SRT1, YMR103C, YPK2, MED11, SHH3, ASI1, NCW1, DLT1, SAS2, PSO2, LDO16,
IMP1, YMR158C-A, INP2, ALD3, DDR48, SIP18, FPY1, ADD37, CIK1, CLN1, ERG2, TAF9, HOR7, ROY1, YMR262W, CUE1, YMR265C, RSN1, GPI12, YKU70, GOT1, LIP1, COS1, ABH1, MSB3,
WSC2, MET2, IST1, ATX1, DSL1, TEX1, YTP1, YNL234W, ATG4, YNL208W, RTT106, YNL193W, CHS1, PGA2, LSM7, FYV6, CPT1, TEP1, MLS1, RHO2, TCB2, END3, TPM1, YNL058C, OCA2,
GPI15, SIW14, HHF2, PBI2, YNL011C, PYP1, CPR8, PPG1, HUB1, EGO4, ARC35, MNT4, YNR061C, YNR066C, BSC5, YOL159C-A, CSS3, IMA2, ZPS1, GRE2, VPS68, MDH2, RRI2, MSB4, ZEO1,
YOL107W, MHF1, PHM7, MET22, DDR2, LDS2, OPI10, CMK2, HRD1, HTZ1, YSP3, ERP4, YOR019W, BUB3, PEP12, CKB2, IRC23, ASE1, KTR1, OST2, TRS33, PFY1, IAH1, SIA1, SPP2,
ATG40, ISN1, PNS1, DDP1, GET4, MED4, ALE1, PEX27, LIP5, HES1, APC5, RIM20, HUA2, YOR289W, YOR292C, YOR296W, SFG1, COT1, HSH49, GNT1, TYE7, SNX3, SCP1, RAD17, FIT2,
YOR385W, YOR387C, HSP33, HSP32, YPL264C, THI21, ATG41, IQG1, SAR1, RKM1, PGC1, PRM3, OYE3, MRX4, REV3, ATG29, SET6, PRM4, PEP4, RRD2, PPT2, ODC1, SPO19, RNY1, VPS30,
FMP30, YPL088W, YDC1, VPS28, CWC27, RET3, ULA1, SNF8, HAT1, HAL1, REC8, YPR014C, YPR015C, CCL1, ATH1, YOP1, HOS1, YPR078C, DBF20, YPR127W, MSS18, NCA2, RHO1, MET16, BET2,
MLC2, AQY1, HPA2, AIM2, BOL3, NTG1, SSA1, SWD1, PAU7, YAR064W, YAR066W, PHO11, MRX3, SCS22, YEL1, PTH2, PTC3, YBL055C, SEC17, RRT1, ERD2, LSM2, HTA2, ECM15, HHF1,
HHT1, YBR013C, GRX7, GAL7, PDX3, FIG1, FAT1, CST26, FMP23, REG2, MRX18, TSC3, ALG14, ECM8, SLM4, YBR085C-A, SIP4, YJL070C, YHC3, IKS1, LOG1, PEP8, YJL052C-A, TDH1, IRC18,
TAD2, KAR2, BET4, MAD2, YCL019W, EGO2, YDR003W-A, YDR034C-D, SNR19, YDR034C-C, YDR098C-B, YDR210W-A, YER053C-A, YFL041W-A, YHL015W-A, YHR050W-A, YHR175W-A, CMI7, MCO6, YJL113W, LLP1, YLR157C-B, YKL068W-A, DPA10, YLR410W-A,
ERI1, YMR175W-A, YMR230W-A, YNL284C-A, SLO1, KSH1, MIP6, MCO10, YOR192C-A, YOR343W-B, YOR343W-A, YOR376W-A, LSR1, MNC1, SNR31, SNR34, SNR35, SNR40, SNR41, SNR42, SNR48, SNR51, SNR52, SNR62, SNR68,
SNR7-L, SNR7-S, SNR70, SUF6, SUS1, YDR210C-D, YDR210W-B, YDR261W-A, YDR261W-B, YGR161W-A, YGR161W-B, YLR410W-B, YOR192C-B, YOR192C-C, YPR158W-B, YPR159C-A, YNCJ0013C, YNCP0023W, YNCL0032C, YNCH0005W, RPR1, MIN6, ICR1, PWR1, RUF20,
WIP1, FMP49, YGL194C-A, YPR145C-A, YPR170W-B

RNA-seq analysis - WT vs TF Deletion (indirect evidence; PMID 39637084). Strain F13. Condition: Grown on YPD (2% glucose) agar plates at 30° C for 2 days, 3–5 colonies were pooled per sample. Transcription factor gene deletion. Genes positively regulated (1027):
PHO3, FES1, YMC2, VID24, LYS2, BMT2, MAK5, SUP45, RPB5, CNS1, TYR1, SMY2, RPS6B, RPS9B, RPL21A, MET8, PYC2, AAG1, THI2, GPX2, ENP1, HIS7, ARO4, SPO23, RIB5,
POP4, TAE1, REI1, SLM6, EFM2, HMLALPHA1, KRR1, SPB1, GFD2, RRP7, HIS4, FRM2, YCL021W-A, LEU2, GBP2, ILV6, STP22, PET18, HSP30, YCR023C, RRP43, PHO87, MATALPHA1, ACL1, THR4,
CTR86, PWP2, YIH1, RSA4, SSK22, YCR087C-A, FIG2, YCR090C, OCA4, GIT1, YDL241W, YPD1, SSB1, NOP6, NHP2, TRM8, GGC1, RPL35A, RBS1, YDL186W, GLT1, UGA3, NRP1, SAS10, RPC53,
NOP14, CCT4, RPL35B, RPP1B, UBP1, TRM3, RRP42, RPS16B, RPL13A, RPP1A, THI3, RPL31A, BRE1, AHK1, SYO1, TSR1, LHP1, NAT1, DBP10, PRP9, NOP1, RPL4B, GCV1, DAS2, FAL1,
SES1, RPS11A, MRH1, ARO3, KRS1, HEM13, BAP3, MAK21, RPS13, RRG1, RRP8, RRP1, VTC5, RLI1, ARX1, FOB1, ALT2, VBA4, TRM1, DPB4, MKC7, GIR2, RPA14, YDR157W, HOM2,
ACL4, TRM82, SUP35, HMO1, ATC1, RVB1, HST4, GCD6, LYS4, AMD2, PRP28, MET32, CTA1, RKM4, YAP6, EXG2, HEL2, CIA1, RRP45, PHM6, BFR2, SSF2, ASP1, UTP4, YSP2,
FCF1, YDR341C, TRP4, BCP1, CDC40, ESF1, DXO1, RPP2B, NKP1, EFT2, SXM1, UTP5, HPT1, ADE8, RRP17, RPL12B, TIF35, RPS17B, UTP6, RPS18A, RMT2, TRS31, SNM1, RIB3, SLD5,
PUF6, YDR514C, SPS2, RBA50, CAB1, RMD6, DLD3, CAN1, POL5, RPL12A, VMA8, FRD1, GLY1, GDA1, UTR2, ANP1, BUD16, SNU13, URA3, MNN1, NOP16, NUG1, TMA20, SBH2, GCD11,
ARB1, ACA1, TPA1, HOM3, HIS1, FCY2, ARG56, VTC1, ALD5, SER3, UTP7, ILV1, TRP2, MET6, RPS8B, KAP123, RPL23B, YCK3, DSE1, NSA2, LCP5, VFA1, RPS26B, YER137C, EMP65,
PEA2, SPI1, MYG1, RAD3, PUG1, YER187W, RPL22B, CAF16, BUD27, FRS2, VTC2, SPB4, DEG1, LOC1, SAD1, GCN20, MET10, RPL2A, CDC26, IRC7, RAI1, DOC1, MTO1, ADE57, SDT1,
COG1, CLG1, ARO8, RPS26A, TPN1, STR3, NUP49, ROK1, SPO74, SUA5, ARI1, ARO2, RPL9A, RPL1B, MET13, RPS2, NAB2, PRP43, NSA1, ARC1, RPL28, LSG1, SRM1, TOS8, LIF1,
MF(ALPHA)2, DBP3, RPL7A, RPL24A, CGR1, SCW11, CWH41, TRP5, PUF4, LEU1, EFM5, RPS25A, BUD9, YGR050C, YGR054W, MUP1, ADE6, VHT1, UPF3, SMD1, PAC10, YGR079W, SLX9, GCD2, RPL11B,
UTP22, VAS1, RRP46, TPC1, ASK10, NOP7, CLB1, PPT1, ASN2, UTP8, BTN2, ENP2, RPL24B, CYS4, MTR3, NSR1, TIF4631, RBG2, ERG1, ATF2, TYS1, HGH1, HIP1, SKI6, ELP2,
PCT1, ADE3, SER2, YGR210C, ZPR1, RPS0A, YHB1, PEX21, SDA1, NOP19, MES1, FOL2, EFG1, PXR1, UPA1, ZUO1, EFM1, CBP2, RPL8A, OPI1, DUR3, RPS20, OTU2, YHL012W, PRS3,
RPL14B, TCD1, ERG11, RPL27A, ARD1, ARG4, DED81, YHR020W, RPS27B, THR1, YHI9, SLT2, ERC1, MSC7, BCD1, INM1, CIC1, MED6, RPP1, SSZ1, RRP3, SSF1, DYS1, RRP4, TRM5,
PCL5, ERG7, NOP10, SAE3, IPI1, RPF1, GAR1, CIA2, FUR1, NSG1, SPL2, DSE2, RPC10, DCD1, IMP3, SKG6, MTC6, MPC2, DBP8, NMD3, ENO2, OYE2, UTP9, RIX1, RPS4B,
SET5, BAT1, IMD2, CSS1, YIL165C, NIT1, PAN6, CCT2, FLX1, RPL16A, ASG1, RRT14, HIS5, POR2, HPM1, SHQ1, DPH1, BMT5, LYS12, YIL092W, UTP25, AIR1, THS1, SER33, RPS24B,
GPP1, NOT3, CKA1, HIS6, FAF1, RPL2B, EST3, URM1, CFD1, SQT1, YVH1, LYS1, NRE1, YPS6, YJL213W, NUC1, ACO2, YJL193W, RPS22A, RPL17B, SET2, PIR5, RPA34, TIF2, RPS21B,
URA2, PBS2, GCD14, ALB1, PHO86, UTP10, RRN7, APS3, VTC4, RPC17, NOP9, CCT8, MPP10, MRX12, SAG1, SUI2, MET3, ILV3, BNA1, URB2, NUP85, POL32, TAH11, HIT1, RPA12,
CCT5, LIA1, NPA3, CPA2, PXP2, NNF1, YJR124C, STR2, MET5, RPS4A, MCH2, SRY1, TRP3, LOS1, DPH2, PRS1, RPL17A, EBP2, RPS27A, RPC25, LTV1, PMU1, PGM1, RRN3, OAC1,
KTI12, AAT1, UTP11, RRP14, TEF4, VMA5, DHR2, MUD2, STB6, NUP100, OAR1, YKL033W-A, MAE1, TCD2, URA6, MAK11, URB1, MRT4, RPL14A, MET14, DBP7, RPC37, GCN3, CAF4, GAP1,
YKR041W, UTH1, SHB17, TRM2, UTP30, LAS1, MET1, DRE2, MTD1, RPF2, SRP40, RPL40B, BAS1, MHT1, YBT1, RPL8B, ENT4, PRP19, GRC3, RIX7, DPS1, SOF1, DRS1, NOC3, CMS1,
RLP24, PML1, MEU1, POM34, SDO1, RPL15A, AFB1, RPS0B, FCF2, ERG3, MNL2, SHM2, FRS1, RPL22A, BMT6, FYV7, RFU1, BUD20, RPL10, EMP70, ERG27, REA1, CCW12, DIP2, ZRT2,
STM1, RPS31, DPH5, CBF5, YLR179C, SAM1, RPL37A, EMG1, UPS1, NMT1, PWP1, NOP56, RSA3, UTP13, IFH1, UCC1, BUR2, THI7, GPN3, MAP1, YEF3, RPS28B, SMD2, DBP9, CTS1,
YLR287C, GCD7, GSP1, MET17, SPH1, SFH1, RPL38, RPS25B, SGD1, RPP0, SPO77, RPL26A, KAP95, ILV5, ADE13, AFG2, DUS3, DUS4, RPL31B, UTP21, YLR419W, IMD3, TSR2, RPS1A, RPL6B,
FPR4, LEU3, ERO1, PGA3, PHO84, YML122C, GTR1, ATR1, TAF8, DAT1, CTK3, YML108W, URA5, VPS9, YML096W, UTP14, YML082W, DUS1, HMG1, RPS1B, IMD4, RRN11, RPS18B, RPS17A, NSE5,
YML018C, TRM9, ERG6, GIS4, HXT2, BUD22, SOK2, STB4, ARG80, MCM1, ERB1, SEN15, ARG7, RIM9, SOV1, NAT4, NAM7, UTP15, SNO1, ILV2, ASC1, ADE17, RPL15B, YMR122C, STO1,
ECM16, RRB1, JLP2, RPL13B, RTP1, GCV2, RPL36A, ICY1, YMR209C, SKY1, GUA1, RRP5, RNT1, RPL20A, ZRC1, TRM732, TIF11, PPA2, MRPL33, HAS1, LCB1, ADE4, PSE1, NIP1, UPA2,
FET4, EGT2, PHA2, EMW1, SKP2, KRI1, RPS19B, POP3, MET2, ORC5, FOL1, GIS2, RPA49, CRS1, NAR1, CSL4, JJJ1, POP1, ADE12, MER1, SSB2, RIO2, SPS19, PSY2, DUG3,
UBP10, IPI3, RPS3, TDA7, NOP13, YNL162W-A, YCK2, RPC31, AAH1, KRE33, NRK1, NAF1, NMA111, NCS2, RPC19, DBP2, CYB5, NOP15, LEU4, RPS7B, YNL095C, APJ1, IMP4, RNH201, RPL16B,
SUN4, AQR1, YDJ1, GCD10, NOP2, SNI445, FAP1, IDP3, HRB1, RLP7, RPC34, NRM1, URK1, PHO91, ARE2, MPP6, SEC12, BUD17, DBP6, TRM112, BRE5, NOG2, ESF2, BIO5, BIO4,
BIO3, YNR066C, DSE4, ENB1, NOP8, PPM2, ARG8, CDC33, PFK27, ALR1, RPL25, TRM11, RPS19A, MCH4, YOL118C, WRS1, HMI1, RFC4, TRM10, YPQ1, SPO21, REX4, BRX1, MDM20, MET22,
PRS5, GPD2, ARG1, SPE2, NOP12, RPS15, RPP2A, TSR4, DIS3, YOL014W, RCL1, RRP6, UTP23, TSR3, YOR012W, STD1, ETT1, NOB1, RPL3, NRT1, BUD21, TMA46, NUP1, RAS1, LEU9,
ADE2, AFI1, ORT1, EFT1, SFL1, PNO1, SLP1, RPS28A, GLN4, DCI1, SER1, THI72, MRM1, HIS3, DED1, GEP3, NOC2, RET1, RPB10, ODC2, RPB8, ISU2, KIN4, RPL33B, PUS7,
TMA16, SEC63, FSF1, YTM1, CAF20, PLP2, YOR283W, RRP36, RRS1, YOR302W, MCH5, NOP58, DGK1, RPL20B, HSH49, PRO2, MRS2, ALA1, TEA1, RPA43, RPA190, YOR342C, GDS1, VTS1, PDE2,
PRT1, RPS12, SAM4, DIM1, KEL3, CLN2, ATG41, RPL36B, YPL245W, YAR1, SUI3, NEW1, RPL1A, BMS1, PUS1, NIP7, RPL7B, POS5, RTT10, MEX67, CDC60, NOP53, RPL33A, RPL5, NAN1,
YPL108W, SSE1, NOG1, SSU1, ELP3, RPS9A, YPL080C, RPL21B, YPL068C, OAZ1, ARL3, DIG1, SGF11, NOP4, MET31, SRL4, TRM44, VTC3, RRP12, CIT3, RPA135, CMR3, TIF6, HTS1, ARP7,
GLN1, VMA13, TIF5, RPL43A, MCM16, TAH18, YMC1, ARO7, FCY1, SPE3, YPR071W, RPL11A, RPC40, MRD1, MRI1, RRP9, RRP15, NOC4, ASN1, MET16, JIP5, CSA1, SEC23, RPO26, RPC82,
OPT2, SNR84, ECM1, GCV3, CLN3, RBG1, MYO4, MAK16, CYS3, EFB1, NUP60, ADE1, YAR068W, BNA4, ROX3, RPL23A, YBL081W, ILS1, RPS8A, KTI11, YBL071C, AST1, PRS4, TOD6, FUI1,
URA7, RIB1, YBL028C, RPL19B, NCL1, RRN6, UTP20, RER2, KAP104, FUR4, OLA1, YPK3, RKM3, RPL4A, HMT1, QDR3, TSC3, TRM7, BAP2, RPG1, MIS1, RPL19A, AAC3, RFC5, ARG3,
PRY3, NET1, PSF2, ARG2, UTP18, BNA3, BIT61, MTR4, HCA4, TLC1, YGR146C-A, YGR161C-C, LYS21, YLR264C-A, SNR189, CMC4, YNL042W-B, MNC1, AAP1, SNR30, SNR33, SNR4, SNR43, SUF5, YMR051C,
YNCP0007C, MIN9

RNA-seq analysis - WT vs TF Deletion (indirect evidence; PMID 39637084). Strain F13. Condition: Grown on YPD (2% glucose) agar plates at 30° C for 2 days, 3–5 colonies were pooled per sample. Transcription factor gene deletion. Genes negatively regulated (753):
PHO5, TKL2, PTC4, AGP2, ICS2, AMN1, SSE2, MBA1, FTH1, SDS24, PCS60, OM14, RCF3, PCA1, MAL33, MAL31, PAU24, COS2, GEX1, MIC10, PDI1, ATG22, STE50, HBN1, ATG15,
CPR4, PTC6, KIN82, YCR102C, THI13, AAD4, LRG1, ADY3, YDL218W, UGA4, MGT1, YDL199C, SNF3, NUS1, PPH22, MRX19, GID12, DLD1, ATG9, ARF2, RDI1, PPH21, SRF1, STF1, VCX1,
PHO2, NDE2, VAM6, KNH1, FAD1, PRM7, BSC1, MRX9, GPD1, GPM2, RPN4, OSH2, ERP3, MAF1, GAL3, TPI1, PST1, EMC10, YOS9, DOS2, DOA4, AFR1, GIS1, TVP15, KIN1,
YDR124W, KGD2, CPR1, SSY1, STB3, SEC7, SDH4, SND1, VPS64, RAV2, AHA1, HTB1, COX20, TRS23, VHS1, PAM1, RMD5, CCC2, GCN2, ZIP1, SSD1, GIC2, UBX5, MRX8, GGA1,
ATP17, RGA2, ARO10, MUS81, SIZ1, DFM1, ARO80, YDR444W, YHP1, UGO1, JIP4, PKH1, IZH1, ITR1, LPP1, EMI2, GRH1, FPR2, FIT1, STL1, FDC1, DSF1, HXT13, SIT1, AVT2,
PRB1, AFG1, PAU2, YEF1, CYC7, ECM10, RIP1, GLC3, TIR1, SPC25, CHO1, PHM8, HVG1, ICL1, RRT13, AIM9, YER084W, AST2, GDI1, YER138W-A, FTR1, OXA1, BEM2, YER158C, DNF1,
DMC1, COS4, THI5, AGP3, AQY3, LAM5, RPO41, AGX1, CAK1, PAU5, MIC19, CMK1, GSY1, IGD1, FAB1, LSB3, ERJ5, KGD4, HXK1, VEL1, ADH4, ZRT1, HXK2, VID30, MTC3,
SIP2, CHC1, YGL204C, MDS3, COX4, HUR1, AMS1, RRT6, VPS73, OLE1, RIM8, RNA15, OCH1, MPO1, STF2, NMA2, MSB2, UGA1, YGR026W, ACB1, KSS1, GID10, YGR067C, ROM1, PIL1,
PDC6, MDR1, PCP1, YGR130C, FHN1, SKN1, THI4, ECL1, GPC1, CHO2, RTS3, QCR9, XKS1, TDA10, HSV2, BNS1, MIC26, YGR237C, KEL2, LSC2, CPD1, MGA1, RIE1, ENO1, GND2,
YOR1, ERV29, MAL11, PAU12, COS6, YHL050C, PAU13, VMR1, GUT1, WSC4, RIM4, YHL017W, ETP1, OSH7, QCR10, NEM1, SOD2, TDA3, RPN1, YHR033W, PUT2, DOG2, SMF2, CUP1-2, GIC1,
PPE1, HXT5, SBE22, TRR2, YHR138C, YHR140W, CHS7, LAM1, KEL1, TDA11, ATG7, AIM46, SOA1, SUC2, KGD1, AYR1, SIM1, RPI1, PRM5, YIL108W, SLM1, XBP1, SGA1, CAB2, HOP1,
RNR3, MET30, PIG2, PKP1, IRR1, VID28, PDR11, TIR3, DOT5, YIA6, EPS1, AIM21, VLD1, YIR016W, FLO11, MRS1, DAL4, MBB1, ELO1, KRE9, RFA3, TPK1, YJL163C, CIS3, INO1,
IRC9, YAK1, YJL132W, MTC1, SET4, MEF2, BBC1, TPH3, CYR1, COX16, TES1, MLO127, CYC1, OSM1, PTK2, MNN14, TOR1, MIR1, YJR079W, SFC1, RSM7, YJR115W, TDA4, ATP2, ENT3,
RSF2, TIM8, DAN1, DAN4, THI11, COS5, JEN1, MNN4, MIA40, MST1, SDS22, FAT3, FAS1, NNK1, MCD4, PIR1, PIR3, YKL162C, APE2, MCR1, SDH1, AVT3, RCI50, MYO3, SSH4,
ABF1, YKL107W, SEG2, GFA1, CWP2, CWP1, YJU2, YJU3, MBR1, SRX1, MDH1, YNK1, MNR2, ANR2, RGT1, UGP1, GPX1, UFD4, VPS1, OSH6, ECM9, PRY2, MIC60, HEL1, SPO14,
TRK2, HFL1, YSR3, DYN1, PAM17, GPT2, ECM4, TGL4, PXL1, SRL3, PCK1, SKG1, FLO10, PAU18, YLL056C, YLL053C, AQY2, SDH2, VPS13, UBI4, PAU17, SSA2, KNS1, SPO75, DNM1,
YLR001C, PAU23, NFG1, MLO50, NRS1, XYL2, FMP25, ICT1, AHP1, YPS1, ACE2, CKI1, PDC5, TIS11, RKM5, PCD1, TAG1, IDP2, RFX1, MMR1, QRI5, PNP1, MSC3, BNA5, CSC1,
IRC20, SSP120, SYM1, CMG1, PIG1, ATP14, EXG1, ACO1, CDA1, ATG39, TMA10, VRP1, CIS1, LUG1, BUD8, SSQ1, FBP1, ART10, ATP10, CST9, PUN1, TUS1, ECM30, CAR2, HMG2,
COS3, YML131W, NDI1, NAB6, AIM33, YML083C, ATP18, CPR3, WAR1, TCB3, DAK1, CYB2, TSA1, CVM2, UBX2, YMR027W, FAR8, EIS1, HOF1, STB2, AAC1, YMR082C, PDL32, VBA1, YMR090W,
MUB1, YMR103C, YPK2, ASI1, NCW1, PSO2, YMR141C, YMR155W, YMR158C-A, ATG16, CVM1, DNF3, INP2, PAH1, ALD3, ALD2, DDR48, SIP18, YMR181C, YMR196W, CIK1, CLN1, TOM40, COA6, ROY1,
YMR265C, RSN1, ZDS1, PRM15, GPI12, GOT1, UBP15, ERR3, SNO2, KRE1, WSC2, ZWF1, YTP1, YNL234W, ATG4, YNL208W, YNL194C, YNL193W, MRPL19, MDG1, PSD1, YNL146W, MPF1, SRV2, MLS1,
TCB2, TPM1, LAT1, VAC7, COX5A, PET8, CIT1, ATO2, ATG3, ACC1, TIM23, SSK2, PPG1, ZRG17, COQ2, PET494, YNR071C, HXT17, MAN2, PAU20, CSS3, ZPS1, FRE7, GRE2, MDH2,
SMF1, RRI2, MSB4, YOL107W, WSC3, IZH4, PKH2, DUF1, PHM7, ATG19, IRA2, ATP19, YOL075C, INP54, DDR2, GAL11, RRT8, LDS2, OPI10, HRD1, IZH2, TIR4, YOR015W, CIN5, PEP12,
RSB1, GYP1, LPX1, TCB1, KTR1, VAM3, LSC1, ATG40, ISN1, PNS1, SEY1, ALE1, HEM15, GAC1, YOR186W, HER1, HES1, TRE2, YOR289W, SPS4, SFG1, COT1, PMT3, PDR10, PUT4,
CIN1, CIR2, ALD4, ATF1, FRE3, FIT2, FIT3, PHR1, YOR387C, FDH1, YOR389W, ERR1, ERR2, YPL277C, PBI1, CUB1, THI21, YPL247C, ENV7, FAS2, USV1, PCL8, CBP3, TPK2, DDC1,
UIP4, RTC6, CUP9, COX10, OYE3, DAP1, MRX4, REV3, ATG29, SET6, SVS1, PET20, PRM4, PEP4, YPL150W, ODC1, RDS2, MRP51, YDC1, MUK1, PMA2, SWI1, ULA1, HAL1, YPR015C,
ATH1, YOP1, CSR2, OPY2, HOB2, CTR1, YPR127W, YPR148C, NCA2, TPO3, GPH1, RHO1, GDB1, AQY1, HPA2, GPB2, OAF1, GIP4, PSK1, FUN14, SSA1, PAU7, YBL113C, PAU9, ATP1,
MRX3, BOI1, SEF1, MOH1, RRT1, ERD2, APL3, PET9, LSM2, ACH1, COQ1, HHF1, CHS2, REG2, MRX18, AKL1, NRG2, TIP1, YBR071W, TEC1, SRS2, SIP4, TAX4, IML2, PRY1,
ICS3, YJL070C, IKS1, ZAP1, LOG1, TDH1, UBX6, YJL043W, MHP1, YKR104W, YBR200W-A, YCL019W, YCL012C, YDR034C-D, YDR034C-C, YDR210W-A, IMP21, RUF5-2, YLR157C-B, DPA10, YLR410W-A, GIP2, YMR175W-A, MIP6, MCO10,
YOR192C-A, YOR343W-B, YOR343W-A, YOR376W-A, YPL119C-A, LSR1, YJL077W-B, SNR72, YDR210C-D, YDR210W-B, YDR261W-A, YDR261W-B, YGR161W-A, YGR161W-B, YOR192C-B, YPR158W-B, YNCE0016C, YNCO0029C, ICR1, PWR1, WIP1, FMP49, MEO1, YIL105W-A, YJL077W-A,
DPC7, YPR145C-A, YHR054C-B

RNA-seq analysis - WT vs TF Deletion (indirect evidence; PMID 39637084). Strain F13. Condition: Grown on YPD (2% glucose) agar plates at 30° C for 5 days, 3–5 colonies were pooled per sample. The structured outside region of the colonies was used for the wild-type. Transcription factor gene deletion. Genes positively regulated (910):
VID24, CYC8, RAD16, LYS2, VMA2, AGP2, BMT2, MAK5, RPB5, CNS1, SMY2, HPC2, PYC2, AAG1, ERT1, ENP1, HIS7, ARO4, TAE1, REI1, SLM6, RIF1, PAF1, SAF1, SNF5,
MAL31, MAL32, SPB1, MGR1, GFD2, BIK1, HBN1, AGP1, STP22, LDB16, SAT4, HSP30, SNT1, BUD23, ARE1, ACL1, RSC6, THR4, CTR86, PWP2, TVS1, HCM1, RSA4, PAT1, TUP1,
YCR087C-A, CDC39, WHI4, HBT1, FMP45, NOP6, UGA4, MRPL11, TRM8, RBS1, DLD1, GLT1, NRP1, DHH1, SAS10, RPC53, NOP14, COP1, RPO21, UBP1, TRM3, ASM4, COX9, SYO1, TSR1,
SIR2, NAT1, SLM3, DBP10, DIA3, NOP1, RPT2, SOK1, SNQ2, GCV1, FAL1, KRS1, HEM13, BAP3, VMS1, MAK21, RRP8, ILT1, RLI1, DNF2, GIS1, ARX1, YDR114C, MRPL1, VBA4,
TRM1, MKC7, NUM1, YDR157W, ACL4, TRM82, ATC1, SND1, UME6, ADR1, HEM1, LYS4, VHS1, CTA1, YAP6, SWM1, YDR262W, DIN7, HEL2, MTH1, SSD1, MHR1, ATP5, BFR2, UTP4,
YDR341C, MRP1, TRR1, ESF1, RVS167, SXM1, UTP5, MRP20, RRP17, HKR1, CAD1, NPL3, UTP6, TOM1, MRPL28, SPP41, RMT2, RSM28, PUF6, GNP1, RBA50, FIT1, CAN1, SDD1, POL5,
RPL12A, FRD1, GLY1, GTA1, GDA1, UTR2, RAD23, UTR5, MTC7, MCM3, SNU13, MIT1, MNN1, NOP16, PMI40, NUG1, ISC1, GPA2, SMB1, ZRG8, GLN3, ACA1, FCY21, CEM1, VHR2,
RNR1, SER3, UTP7, YER084W, ILV1, DOT6, PTC2, KAP123, LSM4, SPR6, SLX8, AVT6, DSE1, LCP5, RPS26B, SPI1, UBP3, YER152C, OXA1, MYG1, BUR6, PAB1, BRR2, PDA1, PUG1,
BUD27, FRS2, GAT1, WWM1, SPB4, IGD1, CDC14, QCR6, PHO4, RSC8, SAP155, BNA6, RET2, FZF1, MTO1, YGL235W, ADE57, CLG1, POX1, ARO8, YGL193C, IME4, COX13, TPN1, MPT5,
XRN1, ROK1, SPO74, RAD54, SUT1, INO80, CWC23, NAB2, PRP43, SLD3, NSA1, RMD9, ARC1, LSG1, NUP145, DBP3, MRH4, PUS2, PYC1, SDS23, TIF4632, HEM2, SCW11, PGD1, STT3,
PUF4, PMA1, DPC29, MTL1, GSC2, TAM41, YGR054W, MUP1, RSC1, ADE6, ART5, UPF3, PAC10, YGR079W, SLX9, TOM20, GCD2, MRP13, UTP22, VAS1, NOP7, CLB6, NUP57, MEP1, UTP8,
CBF2, ENP2, RTS3, TIF4631, CBP4, TIM13, TYS1, CRH1, HIP1, ELP2, PCT1, ADE3, DIE2, SPG1, PEX21, SDA1, PXR1, YOR1, ZUO1, MAL12, GUT1, OCA5, DUR3, PRS3, STE20,
MRP4, ARD1, DED81, THR1, ERC1, BCD1, SRB2, NCP1, RPP1, RRP3, SSF1, TRM5, ERG7, KSP1, RPF1, HXT5, PAL2, KIC1, CDC12, COX23, YHS7, FUR1, DSE2, IMP3, SKG6,
DBP8, OYE2, UTP9, RIX1, MNL1, SCH9, BAT1, CSS1, COA1, GUT2, RRD1, ATG32, PAN6, OM45, VHS2, FLX1, ASG1, KGD1, SIM1, XBP1, RSM25, UTP25, AIR1, RNR3, SNP1,
VHR1, YIL055C, MMF1, PCL7, SYG1, NOT3, TIM44, FAF1, TIR3, DJP1, PAN1, DSN1, DAL81, YVH1, LYS1, YPS6, OPT1, CBP1, NUC1, ACO2, CPS1, HAL5, YJL163C, PIR5, FBP26,
SNA3, RPA34, YAK1, GLG2, MRS3, URA2, GCD14, ALB1, RPE1, ASF1, UTP10, BCK1, MPP10, SUI2, TMA22, URB2, NUP85, POL32, SSC1, ANB1, UTR1, CBF1, RPA12, LIA1, NPA3,
MIR1, ATP2, YJR124C, YJR146W, HMS2, SAC1, EAP1, TOR2, MNN4, PTK1, ACP1, DPH2, SPE1, EBP2, SDH1, AVT3, LTV1, HAP4, HOT13, RRP14, TEF4, DHR2, NUP100, MSN4, DEF1,
ASK1, RGT1, IXR1, MAE1, URB1, AUR1, MRPL13, FOX2, DBP7, CAF4, YKR041W, UTH1, SHB17, UIP5, YKR045C, UTP30, SIS2, YKR075C, MSA2, RPF2, SRP40, PTR2, ESL2, BAS1, YLL067C,
YBT1, SDH2, ENT4, RIX7, SPA2, KNS1, COX19, DPS1, PUF3, SOF1, PSR1, COX17, DRS1, NOC3, PAM18, IZH3, AAT2, PDC1, RPS0B, SPT8, SHM2, FRS1, BMT6, FYV7, RFU1,
XDJ1, GIS3, KIN2, REA1, MSL5, DIP2, SLS1, STM1, YLR162W, MAS1, DPH5, CBF5, YLR179C, SAM1, HCR1, PWP1, MSS51, FRE1, UTP13, IFH1, BUR2, THI7, YEF3, BOP2, DBP9,
YLR278C, CTS1, ACO1, YLR326W, VRP1, RPP0, FKS1, KAP95, ILV5, RSC2, YLR358C, ELO3, SEC61, AFG2, DUS3, UTP21, CTR3, INA1, YLR419W, URA4, SEN1, IMD3, MRPL4, RPL6B, FPR4,
YRF1-5, NDI1, NGL3, TAF8, DAT1, NUP188, ARG81, UTP14, RPM2, ALO1, FPR3, OGG1, NTE1, GSF2, AMD1, SRC1, YML6, PSP2, SPT5, MIX17, PLB2, CLU1, BUD22, SOK2, CCS1,
MCM1, ERB1, UBX4, NAT4, SEC14, NAM7, ISF1, ADH3, YMR084W, YMR085W, YTA12, SNZ1, ADE17, ECM16, POM152, RRB1, GID8, GAT2, NDE1, PAH1, RGM1, GCV2, ICY1, YMR206W, CEF1,
SCJ1, SKY1, GUA1, TAF7, RRP5, GFD1, PPA2, TMA23, SCS7, FCP1, CAT8, HAS1, TDA1, LCB1, ADE4, GAS1, PSE1, NIP1, UPA2, GLC8, ELP6, ADH6, FET4, ERR3, KRE1,
PHA2, ATP11, EMW1, KRI1, TOS6, PUS4, POP3, LYP1, MRPL17, CRS1, NAR1, JJJ1, POP1, SPS18, SPS19, WHI3, YNL190W, UBP10, MRPL19, YNL184C, IPI3, RIA1, RPC31, MEP2, EAF7,
KRE33, NAF1, DMA2, POL1, RPS7B, NST1, SUN4, GCD10, NOP2, COX5A, IDH1, PUB1, HEF3, IDP3, ATO2, URK1, PHO91, YNR014W, SMM1, TIM23, ARE2, BUD17, DBP6, COQ2, MVD1,
TRM112, NOG2, ESF2, DSE4, FRE7, NOP8, PPM2, TRM11, SDD3, TRM10, IRA2, REX4, BRX1, RIB2, MAM3, ARG1, SPE2, NOP12, RPS15, YOL029C, YAP7, DIS3, TAT2, RCL1, CSI2,
SIN3, TIR2, AHC1, STI1, DFG16, HMS1, NOB1, CYT1, NRT1, CDC21, BUD21, LPX1, TMA46, NUP1, LEU9, LEO1, ADE2, IDH2, SFL1, PNO1, GLN4, GAC1, DCI1, LAS17, YOR186W,
TUF1, THI72, MRM1, DED1, NOC2, WTM2, ABP140, PUS7, CDC31, HRK1, FSF1, YTM1, PLP2, RRP36, SNF2, RRS1, SNU66, NOP58, FAA1, PDR10, TEA1, RPA43, RPA190, YOR342C, YOR343C,
PUT4, GDS1, HAP5, VTS1, PRT1, FRE5, FDH1, ERR1, ERR2, FEX2, KEL3, FUM1, CLN2, BBP1, YAH1, RBD2, FAS2, USV1, YPL229W, NEW1, GRE1, BMS1, PUS1, YIG1, ETL1,
NAB3, MF(ALPHA)1, MRN1, RTT10, CTI6, MRPL40, COX10, MEX67, GIP3, ISU1, RPL5, TBF1, NAN1, DBP1, SYH1, ELP4, MGR2, NOG1, SSU1, RLM1, SEC16, MOT1, YPL068C, PDR12, LEE1,
DIG1, NOP4, SVL3, TRM44, SUV3, MET12, RAD1, RRP12, CIT3, PDH1, AIM45, RPA135, CMR3, RLF2, SDD4, YPR027C, ARP7, TIF5, ROX1, YPR071W, TKL1, SNT309, MRD1, ALE2, CTR1,
RRP9, MEP3, LOA1, NOC4, ASN1, SUE1, PIN3, SGV1, SEC23, RPC82, QCR2, OPT2, YPR203W, SNR87, GDH3, ECM1, ACS1, CLN3, CYC3, FUN12, FUN19, MYO4, MAK16, CCR4, FUN30,
DEP1, CYS3, SWC3, NUP60, CDC15, YAT1, SWH1, YAR068W, MIX23, ATP1, ALG3, YBL081W, SSA3, AST1, TOD6, COR1, FUI1, PET9, NCL1, PIM1, ACH1, SCT1, UTP20, KAP104, FUR4,
YPK3, RPL4A, ZTA1, RPS11B, TIP1, BAP2, TAT1, RDH54, RPG1, MIS1, AAC3, SCP160, PRY3, NET1, UTP18, MPM1, MRPL8, ZAP1, MTR4, SDH9, NSP1, HCA4, ECM19, YBR221W-A, RDN18-2,
RDN25-2, IMP21, YGR027W-A, YGR161C-C, LSO2, SNR11, RDN5-6, RDN58-2, SNR14, YLR156C-A, RDN37-2, YLR154C-H, YLR154C-G, RRT15, YML045W, YML039W, YML040W, YOR032W-A, YPL119C-A, YPR158C-C, 15S_RRNa, 21S_RRNa, SNR3, SNR9, YCL020W,
YML045W-A, YMR050C, YMR051C, YNCB0017C, MIN7, YCL048W-A, RDN5-2, RDN5-3, RDN18-1, RDN25-1
